A KEGG ortholog group

Functional classification
* KEGG Orthology (KO) > Brite Hierarchies > Protein families: genetic information processing > Mitochondrial biogenesis
* KEGG Orthology (KO) > Brite Hierarchies > Protein families: signaling and cellular processes > Domain-containing proteins not elsewhere classified
* Mitochondrial biogenesis > Mitochondrial protein import machinery > Inner mambrane > Mitochondrial calcium uniporter complex
* Domain-containing proteins not elsewhere classified > EF-hand domain-containing proteins > Calcium binding proteins

The ortholog described above: calcium uptake protein 2, mitochondrial
KEGG ortholog K22828
Symbol: MICU2

Genes in model organisms
* Homo sapiens (human): MICU2
* Mus musculus (house mouse): Micu2
* Rattus norvegicus (rat): Micu2
* Danio rerio (zebrafish): micu2

Cross-references
* TC: 8.A.44.1

References
* Kamer KJ and Mootha VK. MICU1 and MICU2 play nonredundant roles in the regulation of the mitochondrial calcium uniporter. EMBO Rep 15:299-307 (2014) doi:10.1002/embr.201337946
